Indium
Homo sapiens, Comparative Toxicogenomics Database, MeSH D007204

Effects on cell and tissue processes:
- Indium results in decreased chromosome organization, in Lymphocytes (PMID 28115655)
- Indium results in decreased creatine kinase activity, in Spermatozoa (PMID 21725498)
- Indium results in decreased cytokinesis, in Lymphocytes (PMID 28115655)
